N(6),N(6)-dimethyl-L-lysyl(37)-[histone H3] (cpd43141) in ModelSEED biochemistry

Formed in:
- S-Adenosyl-L-methionine + N(6)-methyl-L-lysyl(37)-[histone H3] <=> S-Adenosyl-homocysteine + H+ + N(6),N(6)-dimethyl-L-lysyl(37)-[histone H3] (rxn56243)
Consumed in:
- S-Adenosyl-L-methionine + N(6),N(6)-dimethyl-L-lysyl(37)-[histone H3] <=> S-Adenosyl-homocysteine + H+ + N(6),N(6),N(6)-trimethyl-L-lysyl(37)-[histone H3] (rxn56244)